Reaction: H(+) + a phosphatidylglycerophosphate + H2O = phosphatidylglycerol 12:0 + phosphate
Mass and charge balanced.

The same reaction in each source database:
- MetaCyc: a phosphatidylglycerophosphate + H2O => a phosphatidylglycerol + phosphate

Names: phosphatidylglycerophosphatase
EC numbers: 3.1.3.27 (phosphatidylglycerophosphatase)
Source identifiers: MetaCyc PGPPHOSPHA-RXN
MetaNetX MNXR116119
